PIP4K2C: innate immunity interactions
Curated in InnateDB. Organism: Homo sapiens.

APP physically associates with PIP5K2C (physical association). protein array, PMID 21832049